Pathway figure: Pathway for the management of advanced NSCLC with actionable driver mutations and PD-L1 expression in Thailand
Paper: Expert recommendations for biomarker evaluation of advanced non-small cell lung cancer in Thailand. Shanop Shuangshoti, et al. Transl Lung Cancer Res. 2025 Jul 28;14(7). PMC12337075, F1
Text mining of the figure suggests these Homo sapiens genes: EGFR, ALK, ROS1

Caption: Pathway for the management of advanced NSCLC with actionable driver mutations and PD-L1 expression in Thailand. *, pemetrexed is reimbursed by CSMBS only. 1L, first-line; CSMBS, Civil Servant Medical Benefit Scheme; NSCLC, non-small cell lung cancer
